MNXR105410: Exchange reaction for ptth

Reaction: (R)-pantetheine (MNXM727034) [side 1] = (R)-pantetheine (MNXM727034) [side 2]
Mass and charge balanced. Transport between compartments.
Compounds:
- (R)-pantetheine (MNXM727034; chebi:16753), C11H22N2O4S, charge 0, SMILES CC(C)(CO)[C@@H](O)C(=O)NCCC(=O)NCCS

The same reaction in each source database:
- BiGG EX_ptth_e (Exchange reaction for ptth): Pantetheine [model boundary] = Pantetheine [extracellular]
- BiGG r0973 (Facilitated diffusion): Pantetheine [cytosol] = Pantetheine [mitochondrion]
- VMH r0973: pantetheine [mitochondrion] => pantetheine [cytosol]
